MNXR114558: cyclomaltodextrin glucanotransferase

Reaction: Starch (MNXM725902) = cyclomaltodextrin (MNXM736939)
Not balanced or not checked.
Compounds:
- Starch (MNXM725902; keggC:C00369), C12H20O10*2, charge 0, SMILES [*]O[C@H]1O[C@H](CO)[C@@H](O[C@H]2O[C@H](CO)[C@@H]([*])[C@H](O)[C@H]2O)[C@H](O)[C@H]1O
- cyclomaltodextrin (MNXM736939; chebi:17623), C24H40O20, charge 0, SMILES OC[C@H]1O[C@@H]2O[C@H]3[C@H](O)[C@@H](O)[C@@H](O[C@H]4[C@H](O)[C@@H](O)[C@@H](O[C@H]5[C@H](O)[C@@H](O)[C@@H](O[C@H]1[C@H](O)[C@H]2O)O[C@@H]5CO)O[C@@H]4CO)O[C@@H]3CO
EC numbers: 2.4.1.19 (cyclomaltodextrin glucanotransferase)

The same reaction in each source database:
- KEGG R11260: Starch <=> Cyclomaltodextrin
